# Nucleic acid synthesis and/or repair: reactions of human microbiome metabolites

Source: MiMeDB, the Microbial Metabolites Database

## Reactions (main precursor => main product)
Adenosine triphosphate => diphosphate; enzyme: Poly(A) polymerase I; found in 78 microbes, among them Escherichia coli, Haemophilus influenzae, Salmonella enterica, Schizosaccharomyces pombe, Candida albicans, Saccharomyces cerevisiae, Eremothecium gossypii, Onyong-nyong virus, Sindbis virus, Semliki Forest virus, Ross River virus, Western equine encephalitis virus, Venezuelan equine encephalitis virus, Barmah Forest virus, Eastern equine encephalitis virus, Chikungunya virus, Getah virus, Aura virus, Salmon pancreas disease virus, Mayaro virus; source RHEA
Adenosine triphosphate => diphosphate; enzyme: Poly(A) polymerase pla1; found in 3 microbes, among them Schizosaccharomyces pombe; source RHEA
Cytidine diphosphate ribitol => CMP; enzyme: Teichoic acid ribitol-phosphate polymerase TarL; found in 2 microbes, among them Staphylococcus aureus; source RHEA
CDP-glycerol => CMP; enzyme: Teichoic acid poly(glycerol phosphate) polymerase; found in 3 microbes; source RHEA
Cytidine diphosphate ribitol => CMP; enzyme: Teichoic acid poly(ribitol-phosphate) polymerase; found in 1 microbe, among them Bacillus subtilis; source RHEA
S-Adenosylmethionine => S-Adenosylhomocysteine; enzyme: Large structural protein; found in 79 microbes, among them Rabies lyssavirus, European bat 1 lyssavirus, Drosophila melanogaster sigmavirus, Tibrogargan tibrovirus, Human orthopneumovirus, Murine respirovirus, Hendra henipavirus, Bovine orthopneumovirus, Indiana vesiculovirus, Avian orthoavulavirus 1, Measles morbillivirus, Human respirovirus 3, Chandipura vesiculovirus, New Jersey vesiculovirus, Canine morbillivirus, Human orthorubulavirus 2, Mumps orthorubulavirus, Marburg marburgvirus, Rinderpest morbillivirus, Mammalian orthorubulavirus 5, Zaire ebolavirus, Avian metapneumovirus, Tupaia tupavirus, Lettuce necrotic yellows cytorhabdovirus, Murine orthopneumovirus, Isfahan vesiculovirus, Sudan ebolavirus, Maize mosaic nucleorhabdovirus, Human metapneumovirus, Hirame novirhabdovirus, Salmonid novirhabdovirus, Lettuce big-vein associated varicosavirus, Reston ebolavirus, Australian bat lyssavirus, Bovine fever ephemerovirus, Snakehead novirhabdovirus; source RHEA
Guanosine diphosphate => diphosphate; enzyme: Large structural protein; found in 79 microbes, among them Rabies lyssavirus, European bat 1 lyssavirus, Drosophila melanogaster sigmavirus, Tibrogargan tibrovirus, Human orthopneumovirus, Murine respirovirus, Hendra henipavirus, Bovine orthopneumovirus, Indiana vesiculovirus, Avian orthoavulavirus 1, Measles morbillivirus, Human respirovirus 3, Chandipura vesiculovirus, New Jersey vesiculovirus, Canine morbillivirus, Human orthorubulavirus 2, Mumps orthorubulavirus, Marburg marburgvirus, Rinderpest morbillivirus, Mammalian orthorubulavirus 5, Zaire ebolavirus, Avian metapneumovirus, Tupaia tupavirus, Lettuce necrotic yellows cytorhabdovirus, Murine orthopneumovirus, Isfahan vesiculovirus, Sudan ebolavirus, Maize mosaic nucleorhabdovirus, Human metapneumovirus, Hirame novirhabdovirus, Salmonid novirhabdovirus, Lettuce big-vein associated varicosavirus, Reston ebolavirus, Australian bat lyssavirus, Bovine fever ephemerovirus, Snakehead novirhabdovirus; source RHEA
Guanosine triphosphate => diphosphate; enzyme: mRNA-capping enzyme subunit alpha; found in 74 microbes, among them Schizosaccharomyces pombe, Candida albicans, Saccharomyces cerevisiae, Debaryomyces hansenii, Yarrowia lipolytica, Kluyveromyces lactis, Candida glabrata, Eremothecium gossypii, Neurospora crassa, Rotavirus A, Aquareovirus G, Rice ragged stunt virus, Mammalian orthoreovirus, Rice dwarf virus, Rotavirus C, Autographa californica multiple nucleopolyhedrovirus, Aedes pseudoscutellaris reovirus, Rotavirus H, Mycoreovirus 1, Aquareovirus C, Aquareovirus A, Cypovirus 1, Banna virus; source RHEA
2-amino-2'-deoxyadenosine 5'-triphosphate(4−) => diphosphate; enzyme: DNA polymerase DpoZ; found in 3 microbes, among them Acinetobacter phage SH-Ab 15497, Salmonella phage PMBT28, Enhodamvirus VC8; source RHEA